Reaction: UDP + H(+) + 1-(8Z,11Z,14Z-eicosatrienoyl)-2-(9Z,12Z,15Z-octadecatrienoyl)-3-[alpha-D-galactosyl-(1->6)-beta-D-galactosyl]-sn-glycerol = UDP-alpha-D-galactose + 1-(8Z,11Z,14Z-eicosatrienoyl)-2-(9Z,12Z,15Z-octadecatrienoyl)-3-beta-D-galactosyl-sn-glycerol
Mass and charge balanced.
Compounds:
- UDP (MNXM1102128; chebi:58223), C9H11N2O12P2, charge -3, SMILES O=C1C=CN([C@@H]2O[C@H](COP(=O)([O-])OP(=O)([O-])[O-])[C@@H](O)[C@H]2O)C(=O)N1
- H(+) (MNXM1; mnx:PROTON), H, charge 1, SMILES [H+]
- 1-(8Z,11Z,14Z-eicosatrienoyl)-2-(9Z,12Z,15Z-octadecatrienoyl)-3-[alpha-D-galactosyl-(1->6)-beta-D-galactosyl]-sn-glycerol (MNXM32618; slm:000500668), C53H88O15, charge 0, SMILES CC/C=C\C/C=C\C/C=C\CCCCCCCCCC(=O)OC[C@H](CO[C@@H]1O[C@H](CO[C@H]2O[C@H](CO)[C@H](O)[C@H](O)[C@H]2O)[C@H](O)[C@H](O)[C@H]1O)OC(=O)CCCCCCC/C=C\C/C=C\C/C=C\CC
- UDP-alpha-D-galactose (MNXM1104754; chebi:66914), C15H22N2O17P2, charge -2, SMILES O=C1C=CN([C@@H]2O[C@H](COP(=O)([O-])OP(=O)([O-])O[C@H]3O[C@H](CO)[C@H](O)[C@H](O)[C@H]3O)[C@@H](O)[C@H]2O)C(=O)N1
- 1-(8Z,11Z,14Z-eicosatrienoyl)-2-(9Z,12Z,15Z-octadecatrienoyl)-3-beta-D-galactosyl-sn-glycerol (MNXM32619; slm:000500568), C47H78O10, charge 0, SMILES CC/C=C\C/C=C\C/C=C\CCCCCCCCCC(=O)OC[C@H](CO[C@@H]1O[C@H](CO)[C@H](O)[C@H](O)[C@H]1O)OC(=O)CCCCCCC/C=C\C/C=C\C/C=C\CC

The same reaction in each source database:
- ModelSEED: UDP-galactose + 1-(11Z,14Z,17Z-eicosatrienoyl)-2-(9Z,12Z,15Z-octadecatrienoyl)-3-O-beta-D-galactosyl-sn-glycerol = UDP + 1-(11Z,14Z,17Z-eicosatrienoyl)-2-(9Z,12Z,15Z-octadecatrienoyl)-3-O-[alpha-D-galactosyl-(1->6)-O-beta-D-galactosyl]-sn-glycerol

Names: UDP-galactose-dependent digalactosyldiacylglycerol synthase; DGD1; DGD2; DGDG synthase (ambiguous); RXN-1225.c.metaexp.CPD-8419_CPD-8425; UDP-galactose-dependent DGDG synthase; UDP-galactose:3-(beta-D-galactosyl)-1,2-diacyl-sn-glycerol 6-alpha-galactosyltransferase; UDP-galactose:MGDG galactosyltransferase; digalactosyldiacylglycerol synthase; RXN-1225.d.metaexp.CPD-8419_CPD-8425
EC numbers: 2.4.1.241 (digalactosyldiacylglycerol synthase)
Source identifiers: ModelSEED rxn22707, ModelSEED rxn37149
MetaNetX MNXR176343
